Reaction: (2E,6E)-farnesyl-diphosphate lyase [(3E,6E)-alpha-farnesene-forming]
KEGG reaction R08696
Also called: trans,trans-farnesyl-diphosphate diphosphate-lyase (alpha-farnesene-forming)

## Equation
trans,trans-Farnesyl diphosphate <=> alpha-Farnesene + Diphosphate

## Compounds
- Diphosphate (C00013, H4P2O7)
- trans,trans-Farnesyl diphosphate (C00448, C15H28O7P2)
- alpha-Farnesene (C09665, C15H24)

## Substrate-product pairs
- trans,trans-Farnesyl diphosphate / alpha-Farnesene (RC02338)

## Pathways
- Sesquiterpenoid and triterpenoid biosynthesis (map00909)
- Biosynthesis of secondary metabolites (map01110)

## Enzymes
- alpha-farnesene synthase (EC 4.2.3.46)

## Orthologs
- alpha-farnesene synthase (AFS1, K14173)
